Caption: Model for Jasmonate-Regulated Cold Signaling Pathway in Arabidopsis.Under normal growth conditions, JAZ repressors interact with ICE transcription factors. The physical interactions attenuate transcriptional functions of these downstream transcription factors. Under cold conditions, production of endogenous jasmonate is induced. The COI1 receptor perceives jasmonate and targets JAZ proteins for degradation. Upon degradation of JAZ proteins, the ICE factors are subsequently released to activate CBF/DREB1 gene expression and their downstream cold-responsive genes. Jasmonate also regulates Arabidopsis constitutive and cold acclimation–induced freezing tolerance by influencing the synthesis of secondary metabolites and via some CBF/DREB1-independent pathways. The final outcome of jasmonate regulation is the enhancement of plant tolerance to freezing stress.
Paper: Jasmonate Regulates the INDUCER OF CBF EXPRESSION–C-REPEAT BINDING FACTOR/DRE BINDING FACTOR1 Cascade and Freezing Tolerance in Arabidopsis. Yanru Hu, et al. Plant Cell. 2013 Aug;25(8):2907-2924. PMC3784588, F11
Pathway figure: Model for Jasmonate-Regulated Cold Signaling Pathway in Arabidopsis.Under normal growth conditions, JAZ repressors interact with ICE transcription factors
